Enzyme: Ulp1 peptidase
EC 3.4.22.68
Class: Hydrolases > Acting on peptide bonds (peptidases) > Cysteine endopeptidases
Also called: Smt3-protein conjugate proteinase; Ubl-specific protease 1; Ulp1; Ulp1 endopeptidase; Ulp1 protease

Reaction
- Hydrolysis of the alpha-linked peptide bond in the sequence Gly-Gly!Ala-Thr-Tyr at the C-terminal end of the small ubiquitin-like modifier (SUMO) propeptide, Smt3, leading to the mature form of the protein. A second reaction involves the cleavage of an epsilon-linked peptide bond between the C-terminal glycine of the mature SUMO and the lysine epsilon-amino group of the target protein

Comment
- The enzyme from Saccharomyces cerevisiae can also recognize small ubiquitin-like modifier 1 (SUMO-1) from human as a substrate in both SUMO-processing (alpha-linked peptide bonds) and SUMO-deconjugation (epsilon-linked peptide bonds) reactions [1,2,3]. Ulp1 has several functions, including an essential role in chromosomal segregation and progression of the cell cycle through the G2/M phase of the cell cycle. Belongs in peptidase family C48.

Orthologs
- sentrin-specific protease 2 (axin associating molecule) (SENP2, AXAM2, K03345): human SENP2
- sentrin-specific protease 8 (SENP8, NEDP1, K08597): human SENP8; Arabidopsis AT5G60190
- sentrin-specific protease 6 (SENP6, K08595): human SENP6
- ubiquitin-like-specific protease 1C/D (ULP1C_D, K16287): Arabidopsis OTS2, ULP1D
- sentrin-specific protease 3 (SENP3, K08593): human SENP3
- sentrin-specific protease 7 (SENP7, K08596): human SENP7; budding yeast ULP2; Arabidopsis AT1G09730, AT4G33620
- sentrin-specific protease 5 (SENP5, K08594): human SENP5
- sentrin-specific protease 1 (SENP1, K08592): human SENP1; budding yeast ULP1; Arabidopsis ULP1A, ULP1B, ESD4

History
- EC 3.4.22.68 created 2008, modified 2011

References
- Lima CD. Ulp1 endopeptidase. In: Barrett AJ, Rawlings ND, Woessner JF (eds). Handbook of Proteolytic Enzymes. 2nd ed. London: Elsevier; 2004. p. 1340-1344.
- Li SJ and Hochstrasser M. A new protease required for cell-cycle progression in yeast. Nature 398:246-51 (1999) PMID:10094048
- Taylor DL et al. Cell-cycle-dependent localisation of Ulp1, a Schizosaccharomyces pombe Pmt3 (SUMO)-specific protease. J Cell Sci 115:1113-22 (2002) PMID:11884512
- Li SJ and Hochstrasser M. The Ulp1 SUMO isopeptidase: distinct domains required for viability, nuclear envelope localization, and substrate specificity. J Cell Biol 160:1069-81 (2003) PMID:12654900
- Ihara M et al. Noncovalent binding of small ubiquitin-related modifier (SUMO) protease to SUMO is necessary for enzymatic activities and cell growth. J Biol Chem 282:16465-75 (2007) PMID:17428805
- Mukhopadhyay D and Dasso M. Modification in reverse: the SUMO proteases. Trends Biochem Sci 32:286-95 (2007) PMID:17499995
